Compound: Glutaconyl-1-CoA
KEGG compound C02411
Also called: 4-Carboxybut-2-enoyl-CoA; Glutaconyl-CoA; (E)-Glutaconyl-CoA; (2E)-4-Carboxybut-2-enoyl-CoA

Properties
* Formula: C26H40N7O19P3S
* Exact mass: 879.1313
* Mol weight: 879.62

Reactions
* Glutaconyl-1-CoA <=> Crotonoyl-CoA + CO2 (R03028, EC 1.3.8.6, 7.2.4.5)
* Acetyl-CoA + (E)-Glutaconate <=> Acetate + Glutaconyl-1-CoA (R03884, EC 2.8.3.12)
* Glutaconyl-1-CoA + H2O <=> 2-Hydroxyglutaryl-CoA (R03937, EC 4.2.1.-)
* Glutaryl-CoA + Acceptor <=> Glutaconyl-1-CoA + Reduced acceptor (R05579, EC 1.3.99.32)
* Glutaryl-CoA + Electron-transferring flavoprotein <=> Glutaconyl-1-CoA + Reduced electron-transferring flavoprotein (R10074, EC 1.3.8.6)

Pathways
* Benzoate degradation (map00362)
* Butanoate metabolism (map00650)
* Metabolic pathways (map01100)
* Microbial metabolism in diverse environments (map01120)

Classification
* Lipids > FA  Fatty acyls > FA07 Fatty esters > FA0705 Fatty acyl CoAs

Cross-references
* PubChem: 5444
* ChEBI: 15497
* LIPIDMAPS: LMFA07050389
* J-GLOBAL: J1.127.262B
